NrtR - Streptomycetaceae
Streptomycetaceae, RegPrecise 3

Biological process: NAD biosynthesis
Effector: Adenosine diphosphate ribose
Regulator family: NrtR
Regulator type: Transcription factor
Regulation mode: repressor
Genomes: Streptomyces coelicolor A3(2) (4 genes); Streptomyces avermitilis MA-4680 (7 genes); Streptomyces griseus subsp. griseus NBRC 13350 (8 genes); Streptomyces scabiei 87.22 (7 genes)
Most common sites: TTATCGTCAGGCAGACGACTA, TTATAGTCGCAGTGACTATTA, ATTGCGTCGTTCTGACGATTA, TTATAGTCGAGATGACTATTG, TATTGGTCGAAGTGACTATTA, ATTTCGTCCCCTTGACGATAA

Regulated gene orthologs, most conserved first:
- nrtR1 (Nudix-related transcriptional regulator NrtR): 4 of 4 genomes (SCO1767, SAV_6513, SGR_5732, SCAB_71891)
- draG (NrtR-regulated ADP-ribosyl-glycohydrolase DraG): 4 of 4 genomes (SCO1766, SAV_6514, SGR_5733, SCAB_71901)
- nadE (NAD synthetase (EC 6.3.1.5)): 4 of 4 genomes (SCO2238, SAV_5948, SGR_5258, SCAB_66451)
- PF10127 (Nucleotidyltransferase, predicted): 3 of 4 genomes (SCO1765, SAV_6515, SCAB_71911)
- orfX (NrtR-regulated hypothetical OrfX): 3 of 4 genomes (SAV_2321, SGR_831, SCAB_23161)
- orfY (NrtR-regulated hypothetical OrfY): 3 of 4 genomes (SAV_2322, SGR_832, SCAB_23171)
- nrtR2 (Nudix-related transcriptional regulator NrtR): 3 of 4 genomes (SAV_2447, SGR_1704, SCAB_24481)
- pnuC (Ribosyl nicotinamide transporter, PnuC family): 1 of 4 genomes (SGR_5730)
- nadR (Nicotinamide-nucleotide adenylyltransferase, NadR family (EC 2.7.7.1) / Ribosylnicotinamide kinase (EC 2.7.1.22)): 1 of 4 genomes (SGR_5731)
